Pathway figure: Insulin/IGF-1/FBS-mediated stimulation of D2
Paper: Coupling between Nutrient Availability and Thyroid Hormone Activation. Lattoya J. Lartey, et al. J Biol Chem. 2015 Dec 18;290(51):30551-30561. PMC4683275, FIGURE 7
Automatic matches of the figure's words to Homo sapiens gene names (unchecked): MTOR, RPTOR, PIK3R4, PIK3R5, PIK3R6, AKT1, FOXO1, AKT3, PIK3R3, MAPKAP1, MLST8, PIK3CD, PIK3CG, PIK3CA, PIK3CB, RICTOR, AKT2

Caption: Proposed mechanism of insulin/IGF-1/FBS-mediated stimulation of D2. Insulin, IGF-1, 10% FBS stimulates D2 transcription and activity via the PI3K-mTORC2-Akt signaling pathway. The inhibitory phosphorylation of FOXO1 by Akt relieves its transcriptional repression on DIO2.
